MNXR140877: reaction in the MetaNetX namespace

Reaction: NADH + H(+) + valienone 7-phosphate = NAD(+) + validone 7-phosphate
Mass and charge balanced.
EC numbers: 1.3.1

The same reaction in each source database:
- MetaCyc RXN-9146: validone 7-phosphate + NAD+ <= valienone 7-phosphate + NADH + H+
- ModelSEED rxn46219: NAD + validone-7-phosphate = NADH + H+ + valienone-7-phosphate
